4-chlorophenylbiguanide
Homo sapiens, Comparative Toxicogenomics Database, MeSH C025963

4-chlorophenylbiguanide results in increased activity of protein:
- CYP1A1 (PMID 12451431)

4-chlorophenylbiguanide results in decreased activity of protein:
- CYP3A4 (PMID 11124226)
